Loss of function of MECP2 in Rett syndrome

Organism: Homo sapiens
Source: Reactome R-HSA-9005891

Loss of function mutations in methyl-CpG-binding protein 2 (MECP2), an epigenetic regulator of transcription, are the major cause of Rett syndrome, a neurodevelopmental disorder that affects 1 in 10,000-15,000 female births. The symptoms of Rett syndrome appear after 6-18 months of apparently normal postnatal development and include regression of acquired language and motor skills, stereotypic hand movements, intellectual disability, epileptic seizures and respiratory disturbances. Besides Rett syndrome, aberrant MECP2 expression is implicated as an underlying cause of other neuropsychiatric disorders (reviewed by Banerjee et al. 2012, Ebert and Greenberg 2013, Lyst and Bird 2015). Only functionally characterized MECP2 mutations are annotated. For a comprehensive list of MECP2 mutations reported in Rett syndrome, please refer to the RettBASE (http://mecp2.chw.edu.au), a database dedicated to curation of disease variants of MECP2, CDKL5 and FOXG1 in Rett syndrome (Krishnaraj et al. 2017).
The pathway "Loss of MECP2 binding ability to the NCoR/SMRT complex" describes MECP2 loss-of-function mutations reported in Rett syndrome that impair its ability to associate with the NCoR/SMRT complex.
The pathway "Loss of phosphorylation of MECP2 at T308" describe loss-of-function mutations in MECP2 reported in Rett syndrome that impair its ability to undergo phosphorylation at threonine residue 308 in response to neuronal activity.
The pathway "Loss of MECP2 binding ability to 5hmC-DNA" describes MECP2 loss-of-function mutations reported in Rett syndrome that impair the ability of MECP2 to bind to hydroxymethylated DNA.
The pathway "Loss of MECP2 binding ability to 5mC-DNA" describes MECP2 loss-of-function mutations reported in Rett syndrome that impair the ability of MECP2 to bind to methylated DNA.
PMID: 23325215, 22586411, 25732612, 28544139

Parent pathway: Pervasive developmental disorders
Contains the pathways:
- Loss of MECP2 binding ability to 5mC-DNA
- Loss of MECP2 binding ability to 5hmC-DNA
- Loss of MECP2 binding ability to the NCoR/SMRT complex
- Loss of phosphorylation of MECP2 at T308

Genes (sub-pathways included) (13): BDNF, CALM1, CAMK4, GPS2, HDAC1, HDAC3, MECP2, NCOR1, NCOR2, PRKACA, SIN3A, TBL1X, TBL1XR1